Transport systems of one family in the Transporter Classification Database (α-Type Channels).

The envelope (E) viroporin protein of 85 aas and 2 TMSs.
Example: E protein of Murine Hepatitis Virus (MHV) (83aas; P0C2R0) [Virus]
Substrates: molecule
Protein: E (P0C2R0) - Envelope small membrane protein - Murine coronavirus (strain A59) (MHV-A59) (Murine hepatitis virus) - 2 TMS - Virion membrane / Single-pass type III membrane protein
PMIDs: 9426441, 10544100, 10438879, 10666264, 11277690, 15963987

The SARS coronavirus pore-forming envelope (E) protein or protein 3a (76 aas; 1 TMS) forms a pentameric cation-selective pore (Torres et al. 2006Scott and Griffin 2015) that binds amantadine (Torres et al., 2007). A single polar residue and distinct membrane topologies impact its function (Ruch and Machamer, 2012). The E protein ion channel (IC) activity is cation-specific and K+-selective and is specifically correlated with enhanced pulmonary damage, edema accumulation and death. Calcium ions together with pH modulated E protein pore charge and selectivity (Nieto-Torres et al. 2015). There is a single transmembrane domain in E, suggesting an allosteric interaction between extramembrane and transmembrane domains (To et al. 2016).
Example: Protein E of SARS (NP_828854) (Q19QW7) [Virus]
Substrates: ion, potassium(1+), cation
Protein: Q19QW7 - E protein - Human SARS coronavirus (SARS-CoV) - 1 TMS - Membrane / Single-pass type I membrane protein
PMIDs: 17222058, 19370068

Envelope small membrane viroporin protein of 82 aas and 1 or 2 TMSs, protein E or sM. Viroporin inhibitors have been identified (Takano et al. 2015).
Example: Viroporin of feline infectious peritonitis virus (FIPV) [Viruses]
Substrates: molecule
Protein: E (Q52PA5) - Envelope small membrane protein - Feline coronavirus (strain FIPV WSU-79/1146) (FCoV) - 1 TMS - Virion membrane / Single-pass type III membrane protein

MERS CoV Viroporin of 82 aas and 1 TMS. Induces the formation of pentameric hydrophilic pores in cellular membranes followed by apoptosis (Surya et al. 2015).
Example: EMC (HCoV-EMC) [Viruses, Viroporin of Human Middle East respiratory syndrome coronavirus (MERS CoV) or]
Substrates: molecule
Protein: E (K9N5R3) - Envelope small membrane protein - Middle East respiratory syndrome-related coronavirus (isolate United Kingdom/H123990006/2012) (MERS-CoV) (Betacoronavirus England 1) - 1 TMS - Virion membrane / Single-pass type III membrane protein

ORF5-E fusion protein of 194 aa
Example: Orf5-E of Middle East respiratory syndrome-related coronavirus
Protein: AKL80619.1 - ORF5-E fusion protein - Middle East respiratory syndrome-related coronavirus - 4 TMS

Envelope protein of 75 aas and 1 TMS.
Example: Envelope small protein of Alphacoronavirus Bat-CoV/P. kuhlii
Protein: AZF86126 - AZF86126.1 envelope protein - Alphacoronavirus Bat-CoV/P.kuhlii/Italy/3398-19/2015 - 1 TMS

Envelope (E) viroporin protein, ORF5, of 75 aas and 1 N-terminal TMS. The E-proteins of CoV, CoV-2 and MERS oligomerize to form homopentamers by aligning their TMSs into a pore-forming complex in phospholipid membranes (Surya et al. 2015). The pore is weakly cation selective with Ca2+ favored over K+, and Na+ favored over H+ (Castaño-Rodriguez et al. 2018). It is involved in various aspects of the virus life cycle including assembly, budding, envelope formation, virus release, and inflammasome activation (Breitinger et al. 2021). The structure and drug binding of the SARS-CoV-2 Envelope (E) protein in phospholipid bilayers has been determined (Hong et al. 2020). E forms a five-helix bundle surrounding a narrow central pore. The middle of the TM segment is distorted from the ideal α-helical geometry due to three regularly spaced phenylalanine residues, which stack within each helix and between neighboring helices. These aromatic interactions, together with interhelical Val and Leu interdigitation, cause a dehydrated pore compared to the viroporins of influenza and HIV viruses. Hexamethylene amiloride and amantadine bind shallowly to polar residues at the N-terminal lumen, while acidic pH affects the C-terminal conformation. Thus, SARS-CoV-2 E forms a structurally robust but bipartite channel whose N- and C-terminal halves can interact with drugs, ions and other viral and host proteins semi-independently (Hong et al. 2020). Mandala et al. 2020 reported a 2.1-Å structure and the drug-binding site of E's transmembrane domain (ETM), determined using solid-state NMR spectroscopy. In lipid bilayers that mimic the endoplasmic reticulum-Golgi intermediate compartment (ERGIC) membrane, ETM forms a five-helix bundle surrounding a narrow pore. The protein deviates from the ideal alpha-helical geometry due to three phenylalanine residues, which stack within each helix and between helices. Together with valine and leucine interdigitation, these cause a dehydrated pore compared with the viroporins of influenza viruses and HIV. Hexamethylene amiloride binds the polar amino-terminal lumen, whereas acidic pH affects the carboxy-terminal conformation. Thus, the N- and C-terminal halves of this bipartite channel may interact with other viral and host proteins semi-independently. The structure sets the stage for designing E inhibitors as antiviral drugs (Mandala et al. 2020). Chenodeoxycholate(CDC) and ursodeoxycholate (UDC) bind to the envelope (E) protein of SARS-Cov2 and serve as candidates to hinder the survival of SARS-Cov2 by disrupting the structure of SARS-Cov2-E and facilitating the entry of solvents/polar inhibitors inside the viral cell (Yadav et al. 2022). Interactions of SARS-CoV-2 envelope protein with amilorides promote antiviral activity (Park et al. 2021). E-protein mediated currents were inhibited by amantadine and rimantadine, as well as 5-(N,N-hexamethylene)amiloride (HMA). Of 10 flavonoids, epigallocatechin and quercetin were most effective (Breitinger et al. 2021). The e-protein increases the intra-Golgi pH by forming a cation channel that is regulated by pH(Cabrera-Garcia et al. 2021). A cell-based system combined with flow cytometry has been used to evaluate antibody responses against SARS-CoV-2 transmembrane proteins in patients with COVID-19 (Martin et al. 2022). An intricate aromatic network regulates the opening of the ETM channel pore (Medeiros-Silva et al. 2022). Rotational dynamics of the transmembrane domains play important roles in peptide dynamics of viral fusion and ion channel forming proteins (Wang and Fischer 2022). Hexamethylene amiloride derivatives are potential luminal inhibitors of the SARS-CoV-2 E Protein (Jalily et al. 2022). The envelope proteins from SARS-CoV-2 and SARS-CoV potently reduce the infectivity of human immunodeficiency virus type 1 (HIV-1) (Henke et al. 2022). The cytoplasmic domain of the SARS-CoV-2 envelope protein assembles into a beta-sheet bundle in lipid bilayers (Dregni et al. 2023). The E protein of SARS-CoV-2 efficiently down-regulates the cell surface expression of the antigen-presenting molecule, CD1d, to suppress the function of iNKT cells. E protein plays roles in virion packaging and envelopment during viral morphogenesis. The transmembrane domain of E protein is responsible for suppressing CD1d expression by specifically reducing the level of mature, post-ER forms of CD1d, suggesting that it suppressed the trafficking of CD1d proteins and leads to their degradation. Point mutations demonstrated that the putative ion channel function is required for suppression of CD1d expression, and inhibition of the ion channel function using small chemicals rescued CD1d expression (Lu et al. 2023). However, Zhang et al. 2023 identified a symmetric helix-helix interface, leading to the prediction of a dimeric structure that does not support channel activity. The two helices have a tilt angle of only 6 degrees , resulting in an extended interface dominated by Leu and Val side chains. While residues Val14-Thr35 are almost all buried in the hydrophobic region of the membrane, Asn15 lines a water-filled pocket that potentially serves as a drug-binding site. The E and other viral proteins may adopt different oligomeric states to help perform multiple functions (Zhang et al. 2023). Umbelliferone and eriodictyol suppress the cellular entry of SARS-CoV-2 (Cheng et al. 2023). Hexamethylene amiloride binds the SARS-CoV-2 Envelope (E) protein at the protein-lipid interface (Somberg et al. 2023). The atomic structure of the open SARS-CoV-2 E viroporin has been determined (Medeiros-Silva et al. 2023). This E protein is a specific dimer, VP4 of poliovirus is exclusively monomeric, and Vpu of HIV assembles into a polydisperse mixture of oligomers under these conditions. Overall, these results revealed the diversity in the oligomerization of viroporins (Townsend et al. 2024). The E protein perturbes Ca2+ homeostasis. It is structurally similar to regulins such as phospholamban, that regulate the sarco/endoplasmic reticulum calcium ATPases (SERCA). The SARS-CoV-2 E protein affects SERCA as an exoregulin and forms oligomers with regulins, and thus alters the monomer/multimer regulin ratio thereby influencing their interactions with SERCAs. A direct interaction between E protein and SERCA2b results in a decrease in SERCA-mediated ER Ca2+ reload (Berta et al. 2024).
Example: E-protein of severe acute respiratory syndrome coronavirus 2, SARS-CoV-2
Substrates: calcium(2+), sodium(1+), potassium(1+), hydron
Protein: E (P0DTC4) - Envelope small membrane protein - Severe acute respiratory syndrome coronavirus 2 (2019-nCoV) (SARS-CoV-2) - 1 TMS - Host Golgi apparatus membrane / Single-pass type III membrane protein

Protein-E of 78 aas and 2 TMSs.
Example: E-protein of rodent coronavirus
Protein: ATP66790.1 - envelope protein - Rodent coronavirus - 2 TMS

E-protein of 89 aas and 2 TMSs
Example: E-protein of rabbit coronavirus
Protein: H9AA36 - Envelope small membrane protein - Rabbit coronavirus HKU14 - 2 TMS - Host Golgi apparatus membrane / Single-pass type III membrane protein

This is The Coronavirus Viroporin E Protein (Viroporin E) Family (TC 1.A.65).